Possible Homo sapiens genes, matched automatically to the figure's text: SMAD3, SMAD4, MTOR

Caption: The PI3K/Akt non-Smad pathway. TGF-β can activate PI3K and Akt, possibly by inducing a physical interaction between the p85 subunit of PI3K and the receptors. The activated PI3K/Akt pathway then controls translational responses through mTOR/S6K, which collaborates with Smad-mediated transcriptional responses during EMT. In the growth arrest response, TGF-β may inhibit S6K by inducing an interaction between the Bα subunit of PP2A and the receptors. Akt is also capable of antagonizing TGF-β-induced apoptosis and growth arrest by sequestering Smad3 in the cytoplasm and by inhibiting the activity of FoxO transcription factor.
Paper: Non-Smad pathways in TGF-β signaling. Ying E Zhang. Cell Res. ;19(1):128-139. PMC2635127, F4
Pathway figure: PI3K/Akt non-Smad pathway
